indole-3-acetohydroximoyl-cysteinylglycine (cpd23388) in ModelSEED biochemistry

formula C15H18N4O4S, charge 0, mass 350.0; SMILES [NH3+][C@@H](CS/C(Cc1c[nH]c2ccccc12)=N\O)C(=O)NCC(=O)[O-]; InChIKey PQEHILHGDWJAOT-UQGHUHRHSA-N

Synonyms: (Z)-1-(L-cysteinylglycin-S-yl)-N-hydroxy-2-(1H-indol-3-yl)ethan-1-imine; (E)-1-(L-cysteinylglycin-S-yl)-N-hydroxy-2-(1H-indol-3-yl)ethan-1-imine

MetaCyc CPD-12388

Formed in:
- H2O + indole-3-acetohydroximoyl-glutathione <=> L-Glutamate + indole-3-acetohydroximoyl-cysteinylglycine (rxn21818)
Consumed in:
- H2O + indole-3-acetohydroximoyl-cysteinylglycine <=> H+ + L-Serylglycine + Indolylmethylthiohydroximate (rxn21826)
- H2O + indole-3-acetohydroximoyl-cysteinylglycine <=> Glycine + S-(Indolylmethylthiohydroximoyl)-L-cysteine (rxn41115)